EC 2.7.7.1: nicotinamide-nucleotide adenylyltransferase (BRENDA) (part 5 of 5)
Reaction: ATP + nicotinamide ribonucleotide = diphosphate + NAD+

Lavado-Roldan, A.; Fernandez-Chacon, R. Two for the price of one a neuroprotective chaperone kit within NAD synthase protein NMNAT2 (2016), PLoS Biol., 14, e1002522 .
Organisms: Homo sapiens
Protein: NMNAT2 (Q9BZQ4)
Natural substrates and products: ATP + nicotinamide ribonucleotide -> diphosphate + NAD+; NMNAT2 complexes with heat shock protein 90 (HSP90)
Function: physiological function (the enzyme nicotinamide mononucleotide adenylyltransferase 2 (NMNAT2) acts not only as a NAD synthase involved in axonal maintenance but as a molecular chaperone helping neurons to overcome protein unfolding and protein aggregation, molecular mechanism, overview. NMNAT2 acts as a molecular chaperone that cooperates with HSP90 to refold denatured proteins (foldase activity) and independently prevents protein unfolding (holdase activity). In vertebrates, the isoform NMNAT2, highly expressed in the brain, functions as a cytosolic protein bound to Golgi-derived vesicles through the palmitoylation of several cysteine residues. NMNAT2 seems to be essential for axonal growth or maintenance during embryogenesis. Enzyme NMNAT2 complexes with heat shock protein 90 (HSP90), an abundant and ubiquitous molecular chaperone that plays an essential role in maintaining protein homeostasis)
Localisation: cytosol; Golgi vesicle; in vertebrates, the isoform NMNAT2 functions as a cytosolic protein bound to Golgi-derived vesicles through the palmitoylation of several cysteine residues
Source tissue: brain (in vertebrates, the isoform NMNAT2 is highly expressed in the brain); neuron
Post-translational modification: lipoprotein (in vertebrates, the isoform NMNAT2 functions as a cytosolic protein bound to Golgi-derived vesicles through the palmitoylation of several cysteine residues)
Names used: NAD synthase; nicotinamide mononucleotide adenylyltransferase 2; NMNAT2

Hachisuka, S.I.; Sato, T.; Atomi, H. Hyperthermophilic archaeon Thermococcus kodakarensis utilizes a four-step pathway for NAD+ salvage through nicotinamide deamination (2018), J. Bacteriol., 200, e00785-17 .
Organisms: Thermococcus kodakarensis, Thermococcus kodakarensis ATCC BAA-918
Protein: TK0067 (Q5JEF8) [Thermococcus kodakarensis, Thermococcus kodakarensis ATCC BAA-918]
Natural substrates and products: ATP + nicotinamide mononucleotide -> diphosphate + NAD+ [Thermococcus kodakarensis, Thermococcus kodakarensis ATCC BAA-918]; ATP + nicotinic acid mononucleotide -> diphosphate + deamido-NAD+ [Thermococcus kodakarensis, Thermococcus kodakarensis ATCC BAA-918]
Function: physiological function (the enzyme is involved in the salvage pathways for NAD+ biosynthesis) [Thermococcus kodakarensis]
Cloning: expression in Escherichia coli [Thermococcus kodakarensis]
Names used: TK0067 [Thermococcus kodakarensis]

Wang, X.; Zhou, Y.; Wang, L.; Liu, W.; Liu, Y.; Peng, C.; Zhao, Z. Engineering Escherichia coli nicotinic acid mononucleotide adenylyltransferase for fully active amidated NAD biosynthesis (2017), Appl. Environ. Microbiol., 83, e00692 .
Organisms: Escherichia coli, Escherichia coli BL21-DE3
Protein: A0A140NE60 (cf. EC 2.7.7.18) [Escherichia coli, Escherichia coli BL21-DE3]
Substrates and products: ATP + nicotinamide ribonucleotide -> diphosphate + NAD+ (very poor substrate for wild-type) [Escherichia coli, Escherichia coli BL21-DE3]
KM: 0.76 mM for nicotinamide ribonucleotide (mutant A86W/Y118N, pH 7.5, 30°C) [Escherichia coli]; 0.8 mM for nicotinamide ribonucleotide (mutant Y84V/Y118D, pH 7.5, 30°C) [Escherichia coli]; 9.4 mM for nicotinamide ribonucleotide (wild-type, pH 7.5, 30°C) [Escherichia coli]
kcat: 0.76 s-1 for nicotinamide ribonucleotide (wild-type, pH 7.5, 30°C) [Escherichia coli]; 3-6 s-1 for nicotinamide ribonucleotide (mutant A86W/Y118N, pH 7.5, 30°C) [Escherichia coli]; 6.6 s-1 for nicotinamide ribonucleotide (mutant Y84V/Y118D, pH 7.5, 30°C) [Escherichia coli]
kcat/KM: 0.08 mM-1 s-1 for nicotinamide ribonucleotide (wild-type, pH 7.5, 30°C) [Escherichia coli]; 8.3 mM-1 s-1 for nicotinamide ribonucleotide (mutant Y84V/Y118D, pH 7.5, 30°C) [Escherichia coli]; 48 mM-1 s-1 for nicotinamide ribonucleotide (mutant A86W/Y118N, pH 7.5, 30°C) [Escherichia coli]
Variants: A86W/Y118N (increase in activity with nicotinic acid ribonucleotide, and mutant accepts nicotinamide ribonucleotide as substrate) [Escherichia coli]; Y84V/Y118D (mutant prefers nicotinamide ribonucleotide over nicotinic acid ribonucleotide as substrate) [Escherichia coli]
Names used: nadD [Escherichia coli]

Rossi, F.; Geiszler, P.C.; Meng, W.; Barron, M.R.; Prior, M.; Herd-Smith, A.; Loreto, A.; Lopez, M.Y.; Faas, H.; Pardon, M.C.; Conforti, L. NAD-biosynthetic enzyme NMNAT1 reduces early behavioral impairment in the htau mouse model of tauopathy (2018), Behav. Brain Res., 339, 140-152 .
Organisms: Mus musculus
Protein: Nmnat1 (Q9EPA7) (isoform NMNAT1, cf. EC 2.7.7.18)
Function: physiological function (crossing of htau mice, which express non-mutant human tau isoforms and represent a model of tauopathy relevant to Alzheimer's disease, with Nmnat1 transgenic and knockout mice. In the resulting offspring until the age of 6 months, overexpression of NMNAT1 ameliorates the early deficit in food burrowing characteristic of htau mice. At 6 months of age, htau mice do not show neurodegenerative changes in both the cortex and hippocampus, and these are not induced by downregulating NMNAT1 levels. Modulating NMNAT1 levels produces a corresponding effect on NMNAT enzymatic activity but does not alter NAD levels in htau mice)
Names used: NMNAT1 (cf. EC 2.7.7.18)

Ma, X.; Zhu, Y.; Lu, J.; Xie, J.; Li, C.; Shin, W.; Qiang, J.; Liu, J.; Dou, S.; Xiao, Y.; Wang, C.; Jia, C.; Long, H.; Yang, J.; Fang, Y.; Jiang, L.; Zhang, Y.; Zhang, S.; Zhai, R.; Liu, C.; Li, D. Nicotinamide mononucleotide adenylyl transferase uses its NAD+ substrate-binding site to chaperone phosphorylated TAU (2020), eLife, 9, e51859 .
Organisms: Drosophila melanogaster, Mus musculus
Protein: Nmnat (Q9VC03) (cf. EC 2.7.7.18) [Drosophila melanogaster]; Nmnat3 (Q99JR6) (isoform NMNAT3, cf. EC 2.7.7.18) [Mus musculus]
Function: physiological function (NMNAT serves as a chaperone of phosphorylated Tau to prevent its amyloid aggregation in vitro as well as mitigate its pathology in Drosophila tauopathy models overexpressing human Tau. NMNAT adopts its enzymatic pocket to specifically bind the phosphorylated sites of Tau, which can be competitively disrupted by the enzymatic substrates of NMNAT. NMNAT serves as a cochaperone of Hsp90 for the specific recognition of phosphorylated Tau over Tau) [Drosophila melanogaster]; physiological function (NMNAT shows strong interaction with phosphorylated truncated Tau protein. The binding affinity of NMNAT3 to phosphorylated Tau is about one order of magnitude higher than that to Tau.The phosphorylated Ser residues of Tau are the primary binding sites. Substrates (i.e. NMN and ATP) and the chaperone client phosphorylated Tau share the same binding pocket with a partial overlap at the phosphate-binding site) [Mus musculus]
Variants: E198P/L217R (mutation disrupts the dimer interface, leading to a mixture of dimer and monomer in solution) [Mus musculus]
Subunits: dimer (2 *27700, calculated from sequence, and crystallization data) [Mus musculus]
Molecular weight: 64000 Da (gel filtration) [Mus musculus]
Crystal structure: structure of NMNAT3 to 2 A resolution [Mus musculus]
Cloning: expression in Escherichia coli [Mus musculus, Drosophila melanogaster]
Names used: NMNAT3 (cf. EC 2.7.7.18) [Mus musculus]

Yue, Z.; Ma, Y.; You, J.; Li, Z.; Ding, Y.; He, P.; Lu, X.; Jiang, J.; Chen, S.; Liu, P. NMNAT3 is involved in the protective effect of SIRT3 in Ang II-induced cardiac hypertrophy (2016), Exp. Cell Res., 347, 261-273 .
Organisms: Mus musculus
Protein: Nmnat3 (Q99JR6)
Function: physiological function (NMNAT3 is a target and binding partner of sirtuin SIRT3. SIRT3 physically interacts with and deacetylates NMNAT3, thereby enhancing the enzyme activity of NMNAT3 and contributing to SIRT3-mediated anti-hypertrophic effects. NMNAT3 regulates the activity of SIRT3 via synthesis of mitochondrial NAD+)
Source tissue: cardiac muscle fiber
Post-translational modification: acetylation (SIRT3 increases NMNAT3 activity by interacting with and deacetylating NMNAT3)
Names used: nicotinamide mononucleotide adenylyltransferase; NMNAT3

Lukacs, M.; Gilley, J.; Zhu, Y.; Orsomando, G.; Angeletti, C.; Liu, J.; Yang, X.; Park, J.; Hopkin, R.J.; Coleman, M.P.; Zhai, R.G.; Stottmann, R.W. Severe biallelic loss-of-function mutations in nicotinamide mononucleotide adenylyltransferase 2 (NMNAT2) in two fetuses with fetal akinesia deformation sequence (2019), Exp. Neurol., 320, 112961 .
Organisms: Homo sapiens
Protein: NMNAT2 (Q9BZQ4) (isoform NMNAT2, cf. EC 2.7.7.18)
Substrates and products: ATP + nicotinamide ribonucleotide -> diphosphate + NAD+
KM: 0.0223 mM for nicotinamide ribonucleotide (wild-type, pH 7.5, 42°C); 0.1596 mM for ATP (wild-type, pH 7.5, 42°C); 1.8209 mM for ATP (mutant R232Q, pH 7.5, 42°C); 178.5 mM for nicotinamide ribonucleotide (mutant R232Q, pH 7.5, 42°C)
kcat: 0.31 s-1 for ATP (mutant R232Q, pH 7.5, 42°C); 6.84 s-1 for ATP (wild-type, pH 7.5, 42°C)
kcat/KM: 0.2 mM-1 s-1 for ATP (mutant R232Q, pH 7.5, 42°C); 1.7 mM-1 s-1 for nicotinamide ribonucleotide (mutant R232Q, pH 7.5, 42°C); 42.9 mM-1 s-1 for ATP (wild-type, pH 7.5, 42°C); 307 mM-1 s-1 for nicotinamide ribonucleotide (wild-type, pH 7.5, 42°C)
Source tissue: fetus
Variants: mutation R232Q in one allele plus a single duplication of a cytosine at position 403 in exon 5 resulting in a frameshift and premature stop after 44 amino acids lead to a loss of NMNAT2 function, identified in fetus with akinesia deformation sequence, severely reduced skeletal muscle mass and hydrops fetalis; R232Q (mutation impairs NAD synthase and chaperone functions)
Temperature optimum: 42 °C
Application: medicine (loss of function mutations in two stillborn siblings lead to fetal akinesia deformation sequence, severely reduced skeletal muscle mass and hydrops fetalis. Both protein variants are incapable of supporting axon survival in mouse primary neuron cultures when overexpressed. Variants display altered protein stability and/or defects in NAD+ synthesis and chaperone functions)
Names used: NMNAT2 (cf. EC 2.7.7.18)

Contreras Rodriguez, L.E.; Ziegler, M.; Ramirez Hernandez, M.H. Kinetic and oligomeric study of Leishmania braziliensis nicotinate/nicotinamide mononucleotide adenylyltransferase (2020), Heliyon, 6, e03733 .
Organisms: Leishmania braziliensis
Substrates and products: ATP + nicotinamide ribonucleotide <=> diphosphate + NAD+; diphosphate + NAD+ <=> ATP + nicotinamide ribonucleotide; bifunctional enzyme, additionally catalyzes the reaction with nicotinate ribonucleotide, reaction of EC 2.7.7.18
KM: 0.1789 mM for nicotinamide ribonucleotide (pH 7.4, 20°C); 3.5 mM for ATP (pH 7.4, 20°C); 166.6 mM for diphosphate (pH 7.4, 20°C); 412.2 mM for NAD+ (pH 7.4, 20°C)
kcat: 0.1 s-1 for ATP (pH 7.4, 20°C); 0.2 s-1 for nicotinamide ribonucleotide (pH 7.4, 20°C); 11.2 s-1 for diphosphate (pH 7.4, 20°C); 16.6 s-1 for NAD+ (pH 7.4, 20°C)
Subunits: monomer (1 * 36000, calculated from sequence)
Molecular weight: 41980 Da (gel filtration, recombinant His-tagged protein)
Cloning: expression in Escherichia coli

Konishi, K.; Ueda, S.; Kawano, M.; Osawa, S.; Tamura, T.; Hokazono, E.; Kayamori, Y.; Sakasegawa, S.I. Characterization and application of a novel nicotinamide mononucleotide adenylyltransferase from Thermus thermophilus HB8 (2018), J. Biosci. Bioeng., 125, 385-389 .
Organisms: Thermus thermophilus
Protein: nadD (Q5SHF0) (cf. EC 2.7.7.18)
Substrates and products: ATP + nicotinamide ribonucleotide -> diphosphate + NAD+; no donors: ADP, AMP, TMP, GMP, CMP, UMP and IMP
Metals and ions: Co2+ (Ni2+ supports enzyme activity most efficiently, followed by Co2+, Mg2+, and Mn2); Mg2+ (Ni2+ supports enzyme activity most efficiently, followed by Co2+, Mg2+, and Mn2); Mn2+ (Ni2+ supports enzyme activity most efficiently, followed by Co2+, Mg2+, and Mn2); Ni2+ (Ni2+ supports enzyme activity most efficiently, followed by Co2+, Mg2+, and Mn2)
KM: 0.263 mM for nicotinamide ribonucleotide (pH 8.0, 37°C); 1.27 mM for ATP (pH 8.0, 37°C)
Subunits: trimer (3 * 22000, SDS-PAGE, x * 21051, calculated from sequence)
Molecular weight: 77800 Da (gel filtration)
pI: 6.5 (calculated from sequence)
Thermal stability: 70 °C (45 min, no loss of activity)
Cloning: expression in Escherichia coli
Application: analysis (NMNAT can be applied to the colorimetric NMN or NaMN assays, which employ either adenylation of NMN to NAD by NMNAT or adenylation of NaMN to deamido-NAD (NaAD) by NMNAT followed by amidation of NaAD to NAD by NAD synthetase (NADS, EC 6.3.1.5) or an NAD cycling reaction using 12alpha-hydroxysteroid dehydrogenase (12a-HSD, EC 1.1.1.176) and diaphorase (DI, EC 1.6.99.3) to accumulate reduced 2-(2-methoxy-4-nitrophenyl)-3-(4-nitrophenyl)-5-(2,4-disulfophenyl)-2H-tetrazolium. The enzymatic cycling method enables detection of 0.5 mM (12.2 nM in the reaction mixture) NMN or NaMN in an automatic clinical analyzer)
Names used: TTHA1780

Bathke, J.; Fritz-Wolf, K.; Brandstaedter, C.; Burkhardt, A.; Jortzik, E.; Rahlfs, S.; Becker, K. Structural and functional characterization of Plasmodium falciparum nicotinic acid nononucleotide adenylyltransferase (2016), J. Mol. Biol., 428, 4946-4961 .
Organisms: Plasmodium falciparum
Protein: Q8IE38 (catalyzes the reactions of both EC 2.7.7.18 and EC 2.7.7.1)
Substrates and products: ATP + nicotinamide ribonucleotide -> diphosphate + NAD+
KM: 0.025 mM for nicotinamide ribonucleotide (mutant C43A, pH not specified in the publication, temperature not specified in the publication); 0.04 mM for nicotinamide ribonucleotide (wild-type, pH not specified in the publication, temperature not specified in the publication); 0.346 mM for nicotinamide ribonucleotide (mutant C41A/C43A, pH not specified in the publication, temperature not specified in the publication); 0.456 mM for ATP (mutant C41A/C43A, pH not specified in the publication, temperature not specified in the publication); 0.525 mM for ATP (wild-type, pH not specified in the publication, temperature not specified in the publication); 0.624 mM for ATP (mutant C43A, pH not specified in the publication, temperature not specified in the publication); 0.753 mM for nicotinamide ribonucleotide (mutant C41A, pH not specified in the publication, temperature not specified in the publication); 1.186 mM for ATP (mutant C41A, pH not specified in the publication, temperature not specified in the publication)
kcat: 0.037 s-1 for ATP (mutant C41A, pH not specified in the publication, temperature not specified in the publication); 0.075 s-1 for nicotinamide ribonucleotide (mutant C41A, pH not specified in the publication, temperature not specified in the publication); 0.082 s-1 for ATP (wild-type, pH not specified in the publication, temperature not specified in the publication); 0.087 s-1 for nicotinamide ribonucleotide (wild-type, pH not specified in the publication, temperature not specified in the publication); 0.7 s-1 for ATP (mutant C43A, pH not specified in the publication, temperature not specified in the publication); 1.3 s-1 for nicotinamide ribonucleotide (mutant C43A, pH not specified in the publication, temperature not specified in the publication); 1.92 s-1 for ATP (mutant C41A/C43A, pH not specified in the publication, temperature not specified in the publication); 2.93 s-1 for nicotinamide ribonucleotide (mutant C41A/C43A, pH not specified in the publication, temperature not specified in the publication)
kcat/KM: 0.03 mM-1 s-1 for ATP (mutant C41A, pH not specified in the publication, temperature not specified in the publication); 0.1 mM-1 s-1 for nicotinamide ribonucleotide (mutant C41A, pH not specified in the publication, temperature not specified in the publication); 0.17 mM-1 s-1 for ATP (wild-type, pH not specified in the publication, temperature not specified in the publication); 1.17 mM-1 s-1 for ATP (mutant C43A, pH not specified in the publication, temperature not specified in the publication); 2.17 mM-1 s-1 for nicotinamide ribonucleotide (wild-type, pH not specified in the publication, temperature not specified in the publication); 4.17 mM-1 s-1 for ATP (mutant C41A/C43A, pH not specified in the publication, temperature not specified in the publication); 8.5 mM-1 s-1 for nicotinamide ribonucleotide (mutant C41A/C43A, pH not specified in the publication, temperature not specified in the publication); 52 mM-1 s-1 for nicotinamide ribonucleotide (mutant C43A, pH not specified in the publication, temperature not specified in the publication)
Variants: C41A (active site mutant, increase in Km values); C41A/C43A (active site mutant); C43A (active site mutant, 10fold increase in vmax value)
Crystal structure: structures of NaMNAT in the product-bound state with nicotinic acid adenine dinucleotide and complexed with an alpha,beta-non-hydrolizable ATP analog to a resolution of 2.2 A and 2.5 A, respectively. NaMNAT possesses two cysteine residues within the active site likely to be involved in redox regulation of NaMNAT activity. NaMNAT is capable of utilizing nicotinic acid adenine dinucleotide and nicotinamide mononucleotide, reactions of EC 2.7.7.18 and EC 2.7.7.1, resectively, with a slight preference for nicotinic acid adenine dinucleotide
Names used: PF3D7_1327600

Eren, G. Homology modeling of human nicotinamide/nicotinic acid mononucleotide adenylyltransferase 2 Insights into isoenzyme-specific differences using molecular docking simulatons (2017), Lett. Drug Des. Discov., 14, 727-736 .
Organisms: Homo sapiens
Protein: NMNAT2 (Q9BZQ4) (isoform NMNAT2, cf. EC 2.7.7.18)
Crystal structure: homology modeling of structure, based on structures of isoform NMNAT1 and NMNAT3 and molecular docking of potential inhibitors
Names used: NMNAT2 cf. EC 2.7.7.18

Sanchez-Lancheros, D.M.; Ospina-Giraldo, L.F.; Ramirez-Hernandez, M.H. Nicotinamide mononucleotide adenylyltransferase of Trypanosoma cruzi (TcNMNAT) a cytosol protein target for serine kinases (2016), Mem. Inst. Oswaldo Cruz, 111, 670-675 .
Organisms: Trypanosoma cruzi, Trypanosoma cruzi CL Brener
Localisation: cytosol (in epimastigote form) [Trypanosoma cruzi]
Post-translational modification: phosphoprotein (presence of 84.1% of phosphorylated residues in S, 14.9% in T and 1.0% in Y) [Trypanosoma cruzi]
Subunits: x * 35000, SDS-PAGE [Trypanosoma cruzi]
Names used: NMNAT [Trypanosoma cruzi]